MNXR181193: alcohol dehydrogenase [NAD(P)+]

Reaction: NADH + (S)-(-)-citronellal = (1S,5S)-carveol + NAD(+)
Not balanced or not checked.
EC numbers: 1.1.1.71 (alcohol dehydrogenase [NAD(P)(+)])

The same reaction in each source database:
- ModelSEED rxn35857 (alcohol dehydrogenase [NAD(P)+]; ALCOHOL-DEHYDROGENASE-NADP+-RXN.c.metaexp.CPD-10052_CPD-7986_NAD_NADH; alcohol dehydrogenase [NAD(P)]; alcohol:NAD(P)+ oxidoreductase; aldehyde reductase (NADPH/NADH); retinal reductase): NAD + 3 H+ + (4S,6S)-cis-Carveol = NADH + (S)-(-)-Citronellal
